Six6 (MGI:MGI:1341840)
GO-CAM causal activity model. Organism: Mus musculus.

Annotated activities:
- Six6 has RNA polymerase II cis-regulatory region sequence-specific DNA binding; occurs in brain [direct assay: PMID 18836447]
- Six6 has RNA polymerase II cis-regulatory region sequence-specific DNA binding [sequence orthology: GO_REF:0000008]
- Six6 has protein binding; input Tle4 [physical interaction: PMID 12050133]
- Six6 has protein binding; input Tle5 [physical interaction: PMID 12050133]